Caption: Known genes of tryptophan metabolism in E. coli. The five operons previously shown to be down-regulated by the trp repressor are marked by arrows leading from trpR, the structural gene for the trp repressor. In the present study, aroF-tyrA, aroG, and aroP also were down-regulated by tryptophan. These three operons are regulated by TyrR, which can be activated by tryptophan. These genes and the genes of the trp repressor regulon, are shown in green. Genes of the tna operon that are up-regulated by tryptophan are shown in red. Genes encoding other enzymes of the common chorismate pathway are not shown.
Paper: DNA microarray analysis of gene expression in response to  physiological and genetic changes that affect tryptophan metabolism  in Escherichia coli. Arkady B. Khodursky, et al. Proc Natl Acad Sci U S A. 2000 Oct 24;97(22):12170-12175. PMC17313, F1
Pathway figure: Known genes of tryptophan metabolism in E
